Regulon: ppGpp regulon
Species: Escherichia coli K-12 MG1655
Database: RegulonDB 14.5
Description: The nucleotides ppGpp (guanosine 3'-diphosphate 5'-diphosphate) and pppGpp (guanosine 3'-diphosphate 5'-triphosphate), referred to collectively as (p)ppGpp, have been shown to regulate gene expression during the stringent response in some bacteria. Their levels become elevated during this response and they are key indicators and regulators of it. The stringent response is a global regulatory system that operates under conditions of nutrient or energy starvation or other environmental stress. It has varying effects on gene expression and metabolism. To identify transcripts regulated by ppGpp, this compound was produced by conditional expression of RelA Sanchez-Vazquez P, Dewey CN, Kitten N, Ross W, Gourse RL,2019. In general, biosynthesis genes (including amino acid biosynthesis, fatty acid biosynthesis, and nucleotide biosynthesis genes) responded to ppGpp induction. Many amino acid biosynthesis pathways showed increased expression, but ppGpp did not increase expression of all amino acid biosynthesis pathways to the same extent Sanchez-Vazquez P, Dewey CN, Kitten N, Ross W, Gourse RL,2019. Many genes involved in response to stimulus, including genes for the response to DNA damage, osmotic stress, oxidants, and environmental treatments, unexpectedly responded to ppGpp. These results suggest that ppGpp senses not only nutrition-based stresses. For example, a high percentage of cold response genes appear to be sensitive to ppGpp Sanchez-Vazquez P, Dewey CN, Kitten N, Ross W, Gourse RL,2019. A large number of genes related to nucleotide, protein, and RNA metabolism, translation, and DNA synthesis are negatively regulated by ppGpp.
Also called: guanosine tetraphosphate; guanosine 5'-diphosphate,3'-diphosphate; guanosine 3',5'-bispyrophosphate; guanosine 3',5'-bis(diphosphate); guanosine 3'-diphosphate 5'-diphosphate; magic spot; guanosine-5',3'-tetraphosphate
Regulator type: compound
Targets: 296 genes (182 activated, 112 repressed, 2 both)

Regulated transcription units and genes:
- rrsA-ileT-alaT-rrlA-rrfA (promoter rrsAp1, sigma70): rrsA, 16S ribosomal RNA; ileT, tRNA-Ile(GAU); alaT, tRNA-Ala(UGC); rrlA, 23S ribosomal RNA; rrfA, 5S ribosomal RNA
    repressor; weak evidence (inferred from mutant phenotype). PMID 15294157
- rrsB-gltT-rrlB-rrfB (promoter rrsBp1, sigma70): rrsB, 16S ribosomal RNA; gltT, tRNA-Glu(UUC); rrlB, 23S ribosomal RNA; rrfB, 5S ribosomal RNA
    repressor; weak evidence (inferred from mutant phenotype). PMID 15294157
- rrsC-gltU-rrlC-rrfC (promoter rrsCp1, sigma70): rrsC, 16S ribosomal RNA; gltU, tRNA-Glu(UUC); rrlC, 23S ribosomal RNA; rrfC, 5S ribosomal RNA
    repressor; weak evidence (inferred from mutant phenotype). PMID 15294157
- rrsD-ileU-alaU-rrlD-rrfD-thrV-rrfF (promoter rrsDp1, sigma70): rrsD, 16S ribosomal RNA; ileU, tRNA-Ile(GAU); alaU, tRNA-Ala(UGC); rrlD, 23S ribosomal RNA; rrfD, 5S ribosomal RNA; thrV, tRNA-Thr(GGU); rrfF, 5S ribosomal RNA
    repressor; weak evidence (inferred from mutant phenotype). PMID 15294157
- rrsE-gltV-rrlE-rrfE (promoter rrsEp1, sigma70): rrsE, 16S ribosomal RNA; gltV, tRNA-Glu(UUC); rrlE, 23S ribosomal RNA; rrfE, 5S ribosomal RNA
    repressor; weak evidence (inferred from mutant phenotype). PMID 15294157
- rrsG-gltW-rrlG-rrfG (promoter rrsGp1, sigma70): rrsG, 16S ribosomal RNA; gltW, tRNA-Glu(UUC); rrlG, 23S ribosomal RNA; rrfG, 5S ribosomal RNA
    repressor; weak evidence (inferred from mutant phenotype). PMID 15294157
- rrsH-ileV-alaV-rrlH-rrfH (promoter rrsHp1, sigma70): rrsH, 16S ribosomal RNA; ileV, tRNA-Ile(GAU); alaV, tRNA-Ala(UGC); rrlH, 23S ribosomal RNA; rrfH, 5S ribosomal RNA
    repressor; weak evidence (inferred from mutant phenotype). PMID 15294157
- dusB-fis (promoter dusBp, sigma70): dusB, tRNA-dihydrouridine synthase B; fis, DNA-binding transcriptional dual regulator Fis
    repressor; weak evidence (gene expression analysis; inferred from mutant phenotype). PMID 16885445
- pyrLBI (promoter pyrLp2): pyrL, pyrBI operon leader peptide; pyrB, aspartate carbamoyltransferase catalytic subunit; pyrI, aspartate carbamoyltransferase, PyrI subunit
    repressor; weak evidence (gene expression analysis; inferred from mutant phenotype). PMID 1699940
- pcnB-folk (promoter pcnBp4, sigma38): pcnB, poly(A) polymerase I; folK, 2-amino-4-hydroxy-6-hydroxymethyldihydropteridine diphosphokinase
    repressor; weak evidence (gene expression analysis). PMID 20700605
- mazEFG (promoter mazEp1): mazE, antitoxin of the MazF-MazE toxin-antitoxin system MazE; mazF, endoribonuclease toxin MazF; mazG, nucleoside triphosphate pyrophosphohydrolase
    repressor; weak evidence (gene expression analysis). PMID 16390452, 8650219
- speC (promoter speCp, sigma38): speC, constitutive ornithine decarboxylase
    repressor; weak evidence (gene expression analysis; inferred from mutant phenotype). PMID 4370496
- iraP (promoter iraPp1, sigma70): iraP, anti-adaptor protein IraP
    activator; weak evidence (gene expression analysis; inferred from mutant phenotype). PMID 17640895
- iraD (promoter iraDp1, sigma70): ytiC, protein YtiC; ytiD, protein YtiD; idlP, iraD leader peptide; iraD, anti-adaptor protein IraD
    activator; weak evidence (gene expression analysis; inferred from mutant phenotype). PMID 19820090
- argI (promoter argIp, sigma70): argI, ornithine carbamoyltransferase ArgI
    activator; weak evidence (gene expression analysis). PMID 11162084
- livJ (promoter livJp, sigma70): livJ, branched chain amino acid/phenylalanine ABC transporter periplasmic binding protein
    activator; weak evidence (gene expression analysis). PMID 11162084
- grxB (promoter grxBp, sigma70): grxB, reduced glutaredoxin 2
    activator; weak evidence (gene expression analysis; inferred from mutant phenotype). PMID 11889138
- glgCAP (promoter glgCp1, sigma70): glgC, glucose-1-phosphate adenylyltransferase; glgA, glycogen synthase; glgP, glycogen phosphorylase
    activator; weak evidence (inferred from mutant phenotype). PMID 2468650
- glgCAP (promoter glgCp2): glgC, glucose-1-phosphate adenylyltransferase; glgA, glycogen synthase; glgP, glycogen phosphorylase
    activator; weak evidence (inferred from mutant phenotype). PMID 2468650
- leuO (promoter leuOp, sigma70): leuO, DNA-binding transcriptional dual regulator LeuO
    activator; weak evidence (gene expression analysis; inferred from mutant phenotype). PMID 11006083
- ftsZ (promoter ftsZp3): ftsZ, cell division protein FtsZ
    activator; weak evidence (inferred from mutant phenotype). PMID 15335888, 8407846
- ftsZ (promoter ftsZp4): ftsZ, cell division protein FtsZ
    activator; weak evidence (inferred from mutant phenotype). PMID 15335888, 8407846
- dksA-yadB (promoter dksAp2, sigma70): dksA, RNA polymerase-binding transcription factor DksA; gluQ, glutamyl-Q tRNAAsp synthetase
    repressor; weak evidence (gene expression analysis). PMID 21496125
- relA-mazEF (promoter relAp2, sigma70): relA, GDP/GTP pyrophosphokinase; mazE, antitoxin of the MazF-MazE toxin-antitoxin system MazE; mazF, endoribonuclease toxin MazF
    activator; weak evidence (inferred from mutant phenotype). PMID 22907080
- trxA (promoter trxAp1, sigma70): trxA, thioredoxin 1
    activator; weak evidence (inferred from mutant phenotype). PMID 10760563
- trxA (promoter trxAp2, sigma70): trxA, thioredoxin 1
    activator; weak evidence (inferred from mutant phenotype). PMID 10760563
- rpoS (promoter rpoSp, sigma70): rpoS, RNA polymerase sigma factor RpoS
    repressor; weak evidence (gene expression analysis). PMID 8253685
- rpsB-tsf (promoter rpsBp, sigma70): tff, putative small RNA T44; rpsB, 30S ribosomal subunit protein S2; tsf, protein chain elongation factor EF-Ts
    repressor; weak evidence (gene expression analysis). PMID 25365487
- lrp (promoter lrpp, sigma70): lrp, DNA-binding transcriptional dual regulator Lrp
    activator; weak evidence (gene expression analysis). PMID 8955316
- cspA (promoter cspAp1, sigma70): cspA, cold shock protein CspA
    repressor; weak evidence (gene expression analysis). PMID 27252944
- fimB (promoter fimBp2): fimB, Type 1 fimbriae regulatory protein FimB
    activator; weak evidence (inferred from direct assay; gene expression analysis). PMID 18284577
- leuL (promoter leuLp1, sigma70): leuL, leu operon leader peptide
    activator; weak evidence (inferred from expression pattern; gene expression analysis). PMID 15133107, 18039766
- ilvL (promoter ilvLp2, sigma70): ilvL, ilvXGMEDA operon leader peptide
    activator; weak evidence (gene expression analysis). PMID 18039766
- ivbL (promoter ivbLp, sigma70): ivbL, ilvBN operon leader peptide
    activator; weak evidence (gene expression analysis). PMID 18039766
- yojI: yojI, ABC transporter family protein / microcin J25 efflux protein
    activator; weak evidence (gene expression analysis). PMID 18408024
- csrB: csrB, small regulatory RNA CsrB
    activator; weak evidence (gene expression analysis). PMID 21488981, 26673755
- csrC: csrC, small regulatory RNA CsrC
    activator; weak evidence (gene expression analysis). PMID 21488981, 26673755
- rseABC (promoter rseAp3, sigma24): rseA, anti-sigma-E factor RseA; rseB, anti-sigma factor stabilizing protein RseB; rseC, regulatory protein RseC
    activator; weak evidence (inferred from expression pattern). PMID 18086212
- fkpA (promoter fkpAp1, sigma24): fkpA, peptidyl-prolyl cis-trans isomerase/OMP chaperone FkpA
    activator; weak evidence (inferred from expression pattern). PMID 16788171, 18086212
- talA-tktB: talA, transaldolase A; tktB, transketolase 2
    activator; weak evidence (inferred from expression pattern; gene expression analysis). PMID 18430135, 18532980
- csrA: csrA, carbon storage regulator
    activator; weak evidence (gene expression analysis). PMID 21488981
- cadA: cadA, lysine decarboxylase 1
    repressor; weak evidence (inferred from direct assay). PMID 21148420
- dnaAN-recF (promoter dnaAp2, sigma70): dnaA, chromosomal replication initiator protein DnaA; dnaN, β sliding clamp; recF, recombination mediator protein RecF
    repressor; weak evidence (gene expression analysis). PMID 1690706
- dnaAN-recF (promoter dnaAp1): dnaA, chromosomal replication initiator protein DnaA; dnaN, β sliding clamp; recF, recombination mediator protein RecF
    repressor; weak evidence (gene expression analysis). PMID 1690706
- argX-hisR-leuT-proM (promoter argXp, sigma70): argX, tRNA-Arg(CCG); hisR, tRNA-His(GUG); leuT, tRNA-Leu(CAG); proM, tRNA-Pro(UGG)
    repressor; weak evidence (inferred from direct assay). PMID 27915292
- mioC (promoter mioCp): mioC, flavoprotein MioC
    repressor; weak evidence (inferred from expression pattern). PMID 1745229
- sra (promoter srap, sigma38): sra, ribosome-associated protein Sra
    activator; weak evidence (gene expression analysis; inferred from expression pattern). PMID 11292794, 18430135
- argT-hisJQMP (promoter argTp, sigma54): argT, lysine/arginine/ornithine ABC transporter periplasmic binding protein; hisJ, histidine ABC transporter periplasmic binding protein; hisQ, lysine/arginine/ornithine ABC transporter / histidine ABC transporter, membrane subunit HisQ; hisM, lysine/arginine/ornithine ABC transporter / histidine ABC transporter, membrane subunit HisM; hisP, lysine/arginine/ornithine ABC transporter / histidine ABC transporter, ATP binding subunit
    repressor; weak evidence (inferred from expression pattern; gene expression analysis). PMID 11035017, 7680341
- leuX (promoter leuXp, sigma70): leuX, tRNA-Leu(CAA)
    repressor; weak evidence (inferred from expression pattern). PMID 7680341
- metT-leuW-glnUW-metU-glnVX (promoter metTp, sigma70): metT, tRNA-Met(CAU); leuW, tRNA-Leu(UAG); glnU, tRNA-Gln(UUG); glnW, tRNA-Gln(UUG); metU, tRNA-Met(CAU); glnV, tRNA-Gln(CUG); glnX, tRNA-Gln(CUG)
    repressor; weak evidence (inferred from expression pattern). PMID 7680341
- leuV: leuV, tRNA-Leu(CAG)
    repressor; weak evidence (gene expression analysis). PMID 7680341
- serW (promoter serWp2, sigma70): serW, tRNA-Ser(GGA)
    repressor; weak evidence (inferred by a human based on computational evidence). PMID 7518257
- rpoE-rseABC (promoter rpoEp2a, sigma70): rpoE, RNA polymerase sigma factor RpoE; rseA, anti-sigma-E factor RseA; rseB, anti-sigma factor stabilizing protein RseB; rseC, regulatory protein RseC
    activator; weak evidence (gene expression analysis). PMID 24946009
- tyrTV-tpr (promoter tyrTp, sigma70): tyrT, tRNA-Tyr(GUA); tyrV, tRNA-Tyr(GUA); tpr, protamine-like protein
    repressor; weak evidence (inferred from expression pattern). PMID 6194900
- metZWV (promoter metZp, sigma70): metZ, tRNA-initiator Met(CAU); metW, tRNA-initiator Met(CAU); metV, tRNA-initiator Met(CAU)
    repressor; weak evidence (inferred by a human based on computational evidence; inferred from direct assay). PMID 2843439
- ilvIH (promoter ilvIp2): ilvI, acetolactate synthase / acetohydroxybutanoate synthase, catalytic subunit; ilvH, acetolactate synthase / acetohydroxybutanoate synthase, regulatory subunit
    repressor; weak evidence (gene expression analysis). PMID 7557316
- hmp (promoter hmpp, sigma38): hmp, nitric oxide dioxygenase
    activator; weak evidence (gene expression analysis). PMID 9197421
- uspA (promoter uspAp1, sigma70): uspA, universal stress protein A
    activator; weak evidence (gene expression analysis). PMID 10652104, 8932299
- cspD (promoter cspDp, sigma70): cspD, DNA replication inhibitor CspD
    activator; weak evidence (gene expression analysis). PMID 9260955
- fadD-sroD (promoter fadDp, sigma70): fadD, long-chain-fatty-acid—CoA ligase; sroD
    activator; weak evidence (gene expression analysis). PMID 10652104
- ftsK (promoter ftsKp1, sigma70): ftsK, cell division DNA translocase FtsK
    activator; weak evidence (gene expression analysis). PMID 10931298
- crp (promoter crpp2): crp, DNA-binding transcriptional dual regulator CRP
    repressor; weak evidence (inferred from expression pattern). PMID 10966109
- rmf (promoter rmfp): rmf, ribosome modulation factor
    activator; weak evidence (inferred from expression pattern). PMID 11532026
- uspC: uspC, universal stress protein C
    activator; weak evidence (inferred from expression pattern). PMID 11849540
- yiiS-uspD (promoter yiiSp, sigma24): yiiS, DUF406 domain-containing protein YiiS; uspD, universal stress protein D
    activator; weak evidence (inferred from expression pattern). PMID 11849540
- uspE (promoter uspEp): uspE, universal stress protein E
    activator; weak evidence (inferred from expression pattern). PMID 11849540
- argH: argH, argininosuccinate lyase
    activator; weak evidence (inferred from expression pattern). PMID 15133107
- qorA (promoter qorAp): qorA, putative quinone oxidoreductase 1
    activator; weak evidence (inferred from expression pattern). PMID 12123445, 18430135
- thrU-tyrU-glyT-thrT-tufB (promoter thrUp, sigma70): thrU, tRNA-Thr(UGU); tyrU, tRNA-Tyr(GUA); glyT, tRNA-Gly(UCC); thrT, tRNA-Thr(GGU); tufB, translation elongation factor Tu 2
    repressor; weak evidence (inferred from expression pattern; inferred from mutant phenotype). PMID 2990906
- sgrR-sroA-thiBPQ (promoter sgrRp, sigma70): sgrR, DNA-binding transcriptional dual regulator SgrR; sroA, small RNA SroA; thiB, thiamine ABC transporter periplasmic binding protein; thiP, thiamine ABC transporter membrane subunit; thiQ, thiamine ABC transporter ATP binding subunit
    activator; weak evidence (gene expression analysis). PMID 28986375
- uspB (promoter uspBp, sigma38): uspB, universal stress protein B
    activator; weak evidence (gene expression analysis). PMID 10747855
- fadL (promoter fadLp, sigma38): fadL, long-chain fatty acid outer membrane channel / bacteriophage T2 receptor
    activator; weak evidence (gene expression analysis). PMID 10747855
- rpsO-pnp (promoter rpsOp): rpsO, 30S ribosomal subunit protein S15; pnp, polynucleotide phosphorylase
    repressor; weak evidence (gene expression analysis). PMID 18430135
- rpmH-rnpA: rpmH, 50S ribosomal subunit protein L34; rnpA, RNase P protein component
    repressor; weak evidence (gene expression analysis). PMID 18430135
- rpsF-priB-rpsR-rplI: rpsF, 30S ribosomal subunit protein S6; priB, primosomal replication protein N; rpsR, 30S ribosomal subunit protein S18; rplI, 50S ribosomal subunit protein L9
    repressor; weak evidence (gene expression analysis). PMID 18430135
- rpmE (promoter rpmEp2, sigma32): rpmE, 50S ribosomal subunit protein L31
    repressor; weak evidence (gene expression analysis). PMID 18430135
- prfB-lysS: prfB, peptide chain release factor RF2; lysS, lysine—tRNA ligase
    repressor; weak evidence (gene expression analysis). PMID 18430135
- pth-ychF: pth, peptidyl-tRNA hydrolase; ychF, redox-responsive ATPase YchF
    repressor; weak evidence (gene expression analysis). PMID 18430135
- frr (promoter frrp, sigma70): frr, ribosome-recycling factor
    repressor; weak evidence (gene expression analysis). PMID 18430135
- argS (promoter argSp, sigma70): argS, arginine—tRNA ligase
    repressor; weak evidence (gene expression analysis). PMID 18430135
- tgt-yajC: tgt, tRNA-guanine transglycosylase; yajC, Sec translocon accessory complex subunit YajC
    repressor; weak evidence (gene expression analysis). PMID 18430135
- infA-serW: infA, translation initiation factor IF-1; serW, tRNA-Ser(GGA)
    repressor; weak evidence (gene expression analysis). PMID 18430135
- efp (promoter efpp, sigma70): efp, protein chain elongation factor EF-P
    repressor; weak evidence (gene expression analysis). PMID 18430135
- prfC: prfC, peptide chain release factor RF3
    repressor; weak evidence (gene expression analysis). PMID 18430135
- queA (promoter queAp): queA, tRNA preQ134 S-adenosylmethionine ribosyltransferase-isomerase
    repressor; weak evidence (high-throughput expression microarray evidence). PMID 18430135
- rluC: rluC, 23S rRNA pseudouridine955/2504/2580 synthase
    repressor; weak evidence (high-throughput expression microarray evidence). PMID 18430135
- ybhP-clsB-ybhN: ybhP, endonuclease/exonuclease/phosphatase domain-containing protein YbhP; clsB, cardiolipin synthase B; ybhN, PF03706 family inner membrane protein YbhN
    activator; weak evidence (high-throughput expression microarray evidence). PMID 18430135
- ybeL: ybeL, DUF1451 domain-containing protein YbeL
    activator; weak evidence (high-throughput expression microarray evidence). PMID 18430135
- gadEF-mdtEF: gadE, DNA-binding transcriptional activator GadE; gadF, small regulatory RNA GadF; mdtE, multidrug efflux pump membrane fusion protein MdtE; mdtF, multidrug efflux pump RND permease MdtF
    activator; weak evidence (high-throughput expression microarray evidence). PMID 18430135
- yebV: yebV, DUF1480 domain-containing protein YebV
    activator; weak evidence (high-throughput expression microarray evidence). PMID 18430135
- ldtE: ldtE, L,D-transpeptidase LdtE
    activator; weak evidence (high-throughput expression microarray evidence). PMID 18430135
- ycgB: ycgB, PF04293 family protein YcgB
    activator; weak evidence (high-throughput expression microarray evidence). PMID 18430135
- ycaP: ycaP, DUF421 domain-containing protein YcaP
    activator; weak evidence (high-throughput expression microarray evidence). PMID 18430135
- osmF-yehYXW: osmF, glycine betaine ABC transporter periplasmic binding protein OsmF; yehY, glycine betaine ABC transporter membrane subunit YehY; yehX, glycine betaine ABC transporter ATP binding subunit YehX; yehW, glycine betaine ABC transporter membrane subunit YehW
    activator; weak evidence (high-throughput expression microarray evidence). PMID 18430135
- curA: curA, NADPH-dependent curcumin/dihydrocurcumin reductase
    activator; weak evidence (high-throughput expression microarray evidence). PMID 18430135
- kbp: kbp, K+ binding protein
    activator; weak evidence (high-throughput expression microarray evidence). PMID 18430135
- yjfY: yjfY, DUF1471 domain-containing protein YjfY
    activator; weak evidence (high-throughput expression microarray evidence). PMID 18430135
- yeaQ: yeaQ, PF04226 family protein YeaQ
    activator; weak evidence (high-throughput expression microarray evidence). PMID 18430135
- sodC: sodC, superoxide dismutase (Cu-Zn)
    activator; weak evidence (high-throughput expression microarray evidence). PMID 18430135
- osmB: osmB, osmotically-inducible lipoprotein OsmB
    activator; weak evidence (high-throughput expression microarray evidence). PMID 18430135
- yoaC: yoaC, DUF1889 domain-containing protein YoaC
    activator; weak evidence (high-throughput expression microarray evidence). PMID 18430135
- yniA: yniA, putative kinase YniA
    activator; weak evidence (high-throughput expression microarray evidence). PMID 18430135
- dacC: dacC, D-alanyl-D-alanine carboxypeptidase DacC
    activator; weak evidence (high-throughput expression microarray evidence). PMID 18430135
- yiaG: yiaG, putative DNA-binding transcriptional regulator YiaG
    activator; weak evidence (high-throughput expression microarray evidence). PMID 18430135
- msyB: msyB, acidic protein MsyB
    activator; weak evidence (high-throughput expression microarray evidence). PMID 18430135
- wrbA-yccJ: wrbA, NAD(P)H:quinone oxidoreductase; yccJ, PF13993 family protein YccJ
    activator; weak evidence (high-throughput expression microarray evidence). PMID 18430135
- yegP: yegP, DUF1508 domain-containing protein YegP
    activator; weak evidence (high-throughput expression microarray evidence). PMID 18430135
- otsBA: otsB, trehalose-6-phosphate phosphatase; otsA, trehalose-6-phosphate synthase
    activator; weak evidence (high-throughput expression microarray evidence). PMID 18430135
- fbaB: fbaB, fructose-bisphosphate aldolase class I
    activator; weak evidence (high-throughput expression microarray evidence). PMID 18430135
- elaB: elaB, tail-anchored inner membrane protein ElaB
    activator; weak evidence (high-throughput expression microarray evidence). PMID 18430135
- yeaGH: yeaG, protein kinase YeaG; yeaH, DUF444 domain-containing protein YeaH
    activator; weak evidence (high-throughput expression microarray evidence). PMID 18430135
- osmY: osmY, osmotically inducible protein Y
    activator; weak evidence (high-throughput expression microarray evidence). PMID 18430135
- yjbJ: yjbJ, putative stress response protein YjbJ
    activator; unrated evidence. PMID 18430135
- ecnB: ecnB, bacteriolytic entericidin B lipoprotein
    activator; weak evidence (high-throughput expression microarray evidence). PMID 18430135
- yahO: yahO, DUF1471 domain-containing protein YahO
    activator; unrated evidence. PMID 18430135
- osmC: osmC, osmotically inducible peroxiredoxin OsmC
    activator; weak evidence (high-throughput expression microarray evidence). PMID 18430135
- glgS: glgS, surface composition regulator
    activator; weak evidence (high-throughput expression microarray evidence). PMID 18430135
- yohC: yohC, putative inner membrane protein
    activator; weak evidence (high-throughput expression microarray evidence). PMID 18430135
- hchA: hchA, protein/nucleic acid deglycase 1
    activator; weak evidence (high-throughput expression microarray evidence). PMID 18430135
- ariR: ariR, putative two-component system connector protein AriR
    activator; weak evidence (high-throughput expression microarray evidence). PMID 18430135
- yebF: yebF, secreted protein YebF
    activator; weak evidence (high-throughput expression microarray evidence). PMID 18430135
- yjgH: yjgH, RutC family protein YjgH
    activator; weak evidence (high-throughput expression microarray evidence). PMID 18430135
- ydcL: ydcL, DUF3313 domain-containing lipoprotein YdcL
    activator; weak evidence (high-throughput expression microarray evidence). PMID 18430135
- adhP: adhP, ethanol dehydrogenase / alcohol dehydrogenase
    activator; weak evidence (high-throughput expression microarray evidence). PMID 18430135
- dkgA: dkgA, methylglyoxal reductase DkgA
    activator; weak evidence (high-throughput expression microarray evidence). PMID 18430135
- dps: dps, DNA protection during starvation protein
    activator; weak evidence (high-throughput expression microarray evidence). PMID 18430135
- patA: patA, putrescine aminotransferase
    activator; weak evidence (high-throughput expression microarray evidence). PMID 18430135
- ybjP: ybjP, DUF3828 domain-containing lipoprotein YbjP
    activator; weak evidence (high-throughput expression microarray evidence). PMID 18430135
- acnA: acnA, aconitate hydratase 1
    activator; weak evidence (high-throughput expression microarray evidence). PMID 18430135
- yhcO: yhcO, putative barnase inhibitor
    activator; weak evidence (high-throughput expression microarray evidence). PMID 18430135
- gabDTP: gabD, succinate-semialdehyde dehydrogenase (NADP+) GabD; gabT, 4-aminobutyrate aminotransferase GabT; gabP, 4-aminobutanoate:H+ symporter
    activator; weak evidence (high-throughput expression microarray evidence). PMID 18430135
- ychH: ychH, stress-induced protein
    activator; weak evidence (high-throughput expression microarray evidence). PMID 18430135
- blc: blc, outer membrane lipocalin protein
    activator; weak evidence (high-throughput expression microarray evidence). PMID 18430135
- yhhA: yhhA, DUF2756 domain-containing protein YhhA
    activator; weak evidence (high-throughput expression microarray evidence). PMID 18430135
- ydcK: ydcK, putative acyltransferase YdcK
    activator; weak evidence (high-throughput expression microarray evidence). PMID 18430135
- gadX: gadX, DNA-binding transcriptional dual regulator GadX
    activator; weak evidence (high-throughput expression microarray evidence). PMID 18430135
- yedP: yedP, putative mannosyl-3-phosphoglycerate phosphatase
    activator; weak evidence (high-throughput expression microarray evidence). PMID 18430135
- gadC: gadC, L-glutamate:4-aminobutyrate antiporter
    activator; weak evidence (high-throughput expression microarray evidence). PMID 18430135
- ybgS: ybgS, PF13985 family protein YbgS
    activator; weak evidence (gene expression analysis). PMID 18430135
- yajO: yajO, 1-deoxyxylulose-5-phosphate synthase YajO
    activator; weak evidence (high-throughput expression microarray evidence). PMID 18430135
- ynfD: ynfD, DUF1161 domain-containing protein YnfD
    activator; weak evidence (high-throughput expression microarray evidence). PMID 18430135
- hdeAB-yhiD: hdeA, periplasmic acid stress chaperone HdeA; hdeB, periplasmic acid stress chaperone HdeB; yhiD, inner membrane protein YhiD
    activator; weak evidence (high-throughput expression microarray evidence). PMID 18430135
- yccU: yccU, putative HspQ acetyl donor
    activator; weak evidence (high-throughput expression microarray evidence). PMID 18430135
- hdeD: hdeD, acid-resistance membrane protein
    activator; weak evidence (high-throughput expression microarray evidence). PMID 18430135
- thrLABC: thrL, thr operon leader peptide; thrA, fused aspartate kinase/homoserine dehydrogenase 1; thrB, homoserine kinase; thrC, threonine synthase
    activator; weak evidence (high-throughput expression microarray evidence). PMID 18430135
- cysQ: cysQ, 3'(2'),5'-bisphosphate nucleotidase
    activator; weak evidence (high-throughput expression microarray evidence). PMID 18430135
- glaH-lhgD-gabDTP (promoter csiDp, sigma38): glaH, glutarate dioxygenase GlaH; lhgD, L-2-hydroxyglutarate dehydrogenase; gabD, succinate-semialdehyde dehydrogenase (NADP+) GabD; gabT, 4-aminobutyrate aminotransferase GabT; gabP, 4-aminobutanoate:H+ symporter
    activator; weak evidence (high-throughput expression microarray evidence). PMID 18430135
- agp: agp, glucose-1-phosphatase
    activator; weak evidence (high-throughput expression microarray evidence). PMID 18430135
- ysgA: ysgA, putative dienelactone hydrolase
    activator; weak evidence (high-throughput expression microarray evidence). PMID 18430135
- poxB: poxB, pyruvate oxidase
    activator; weak evidence (high-throughput expression microarray evidence). PMID 18430135
- treA: treA, periplasmic trehalase
    activator; weak evidence (high-throughput expression microarray evidence). PMID 18430135
- glsA-ybaT (promoter glsAp, sigma38): glsA, glutaminase 1; ybaT, putative transporter YbaT
    activator; weak evidence (high-throughput expression microarray evidence). PMID 18430135
- yghA: yghA, NADP+-dependent aldehyde reductase
    activator; weak evidence (high-throughput expression microarray evidence). PMID 18430135
- treF: treF, cytoplasmic trehalase
    activator; weak evidence (high-throughput expression microarray evidence). PMID 18430135
- tam: tam, trans-aconitate 2-methyltransferase
    activator; weak evidence (high-throughput expression microarray evidence). PMID 18430135
- ybgA-phr: ybgA, DUF1722 domain-containing protein YbgA; phr, deoxyribodipyrimidine photolyase
    activator; weak evidence (high-throughput expression microarray evidence). PMID 18430135
- narU: narU, nitrate/nitrite transporter NarU
    activator; weak evidence (high-throughput expression microarray evidence). PMID 18430135
- aidB: aidB, isovaleryl-CoA dehydrogenase and DNA-binding transcriptional repressor
    activator; weak evidence (high-throughput expression microarray evidence). PMID 18430135
- yehE: yehE, DUF2574 domain-containing protein YehE
    activator; weak evidence (high-throughput expression microarray evidence). PMID 18430135
- cbpAM: cbpA, curved DNA-binding protein; cbpM, chaperone modulator CbpM
    activator; weak evidence (high-throughput expression microarray evidence). PMID 18430135
- yfcZ: yfcZ, DUF406 domain-containing protein YfcZ
    activator; weak evidence (high-throughput expression microarray evidence). PMID 18430135
- yqaE: yqaE, Pmp3 family protein YqaE
    activator; weak evidence (high-throughput expression microarray evidence). PMID 18430135
- yqjF: yqjF, DoxX family protein
    activator; weak evidence (high-throughput expression microarray evidence). PMID 18430135
- yccT: csgI, curli synthesis inhibitor
    activator; weak evidence (high-throughput expression microarray evidence). PMID 18430135
- ybaA: ybaA, DUF1428 domain-containing protein YbaA
    activator; weak evidence (high-throughput expression microarray evidence). PMID 18430135
- ggt: ggt, glutathione hydrolase proenzyme
    activator; weak evidence (high-throughput expression microarray evidence). PMID 18430135
- yhbO: yhbO, protein/nucleic acid deglycase 2
    activator; weak evidence (high-throughput expression microarray evidence). PMID 18430135
- sufABCDSE: sufA, iron-sulfur cluster insertion protein SufA; sufB, Fe-S cluster scaffold complex subunit SufB; sufC, Fe-S cluster scaffold complex subunit SufC; sufD, Fe-S cluster scaffold complex subunit SufD; sufS, L-cysteine desulfurase; sufE, sulfur carrier protein SufE
    activator; weak evidence (high-throughput expression microarray evidence). PMID 18430135
- ybdK: ybdK, putative glutamate—cysteine ligase 2
    activator; weak evidence (high-throughput expression microarray evidence). PMID 18430135
- gadBC: gadB, glutamate decarboxylase B; gadC, L-glutamate:4-aminobutyrate antiporter
    activator; weak evidence (high-throughput expression microarray evidence). PMID 18430135
- katE: katE, catalase HPII
    activator; weak evidence (high-throughput expression microarray evidence). PMID 18430135
- yaiA-aroM: yaiA, protein YaiA; aroM, protein AroM
    activator; weak evidence (high-throughput expression microarray evidence). PMID 18430135
- dtpB: dtpB, dipeptide/tripeptide:H+ symporter DtpB
    activator; weak evidence (high-throughput expression microarray evidence). PMID 18430135
- rssB: rssB, regulator of RpoS
    activator; weak evidence (high-throughput expression microarray evidence). PMID 18430135
- rrsA-ileT-alaT-rrlA-rrfA (promoter rrsAp, sigma32): rrsA, 16S ribosomal RNA; ileT, tRNA-Ile(GAU); alaT, tRNA-Ala(UGC); rrlA, 23S ribosomal RNA; rrfA, 5S ribosomal RNA
    repressor; weak evidence (inferred from mutant phenotype). PMID 15294157
- mnmG-rsmG (promoter mnmGp2, sigma38): mnmG, 5-carboxymethylaminomethyluridine-tRNA synthase subunit MnmG; rsmG, 16S rRNA m7G527 methyltransferase
    repressor; weak evidence (inferred from expression pattern). PMID 1745229
- sgrST-setA (promoter sgrSp2, sigma38): sgrS, small regulatory RNA SgrS; sgrT, PtsG glucose transporter inhibitor; setA, sugar exporter SetA
    activator; weak evidence (gene expression analysis). PMID 28986375
- rrsG-gltW-rrlG-rrfG (promoter rrsGp, sigma32): rrsG, 16S ribosomal RNA; gltW, tRNA-Glu(UUC); rrlG, 23S ribosomal RNA; rrfG, 5S ribosomal RNA
    repressor; weak evidence (inferred from mutant phenotype). PMID 15294157
- rrsC-gltU-rrlC-rrfC (promoter rrsCp, sigma32): rrsC, 16S ribosomal RNA; gltU, tRNA-Glu(UUC); rrlC, 23S ribosomal RNA; rrfC, 5S ribosomal RNA
    repressor; weak evidence (inferred from mutant phenotype). PMID 15294157
- iraD (promoter idlPp, sigma70): idlP, iraD leader peptide; iraD, anti-adaptor protein IraD
    activator; weak evidence (gene expression analysis; inferred from mutant phenotype). PMID 19820090
- rrsD-ileU-alaU-rrlD-rrfD-thrV-rrfF (promoter rrsDp, sigma32): rrsD, 16S ribosomal RNA; ileU, tRNA-Ile(GAU); alaU, tRNA-Ala(UGC); rrlD, 23S ribosomal RNA; rrfD, 5S ribosomal RNA; thrV, tRNA-Thr(GGU); rrfF, 5S ribosomal RNA
    repressor; weak evidence (inferred from mutant phenotype). PMID 15294157
- pcnB-folK (promoter pcnBp, sigma38): pcnB, poly(A) polymerase I; folK, 2-amino-4-hydroxy-6-hydroxymethyldihydropteridine diphosphokinase
    repressor; weak evidence (gene expression analysis). PMID 20700605
- cfa (promoter cfap, sigma38): cfa, cyclopropane fatty acyl phospholipid synthase
    activator; weak evidence (gene expression analysis). PMID 10747855
- csgDEFG (promoter csgDp3, sigma38): csgD, DNA-binding transcriptional dual regulator CsgD; csgE, curli assembly component CsgE; csgF, curli assembly component CsgF; csgG, curli secretion channel
    activator; weak evidence (gene expression analysis). PMID 9260955
- gadAX (promoter gadAp2, sigma38): gadA, glutamate decarboxylase A; gadX, DNA-binding transcriptional dual regulator GadX
    activator; weak evidence (high-throughput expression microarray evidence). PMID 18430135
- rrsH-ileV-alaV-rrlH-rrfH (promoter rrsHp, sigma32): rrsH, 16S ribosomal RNA; ileV, tRNA-Ile(GAU); alaV, tRNA-Ala(UGC); rrlH, 23S ribosomal RNA; rrfH, 5S ribosomal RNA
    repressor; weak evidence (inferred from mutant phenotype). PMID 15294157
- ftsQAZ (promoter ftsQp, sigma38): ftsQ, cell division protein FtsQ; ftsA, cell division protein FtsA; ftsZ, cell division protein FtsZ
    activator; weak evidence (inferred from mutant phenotype). PMID 15335888, 8407846
- rrsB-gltT-rrlB-rrfB (promoter rrsBp, sigma32): rrsB, 16S ribosomal RNA; gltT, tRNA-Glu(UUC); rrlB, 23S ribosomal RNA; rrfB, 5S ribosomal RNA
    repressor; weak evidence (inferred from mutant phenotype). PMID 15294157
- rrsE-gltV-rrlE-rrfE (promoter rrsEp3, sigma32): rrsE, 16S ribosomal RNA; gltV, tRNA-Glu(UUC); rrlE, 23S ribosomal RNA; rrfE, 5S ribosomal RNA
    repressor; weak evidence (inferred from mutant phenotype). PMID 15294157
- rpoE-rseABC (promoter rpoEp, sigma24): rpoE, RNA polymerase sigma factor RpoE; rseA, anti-sigma-E factor RseA; rseB, anti-sigma factor stabilizing protein RseB; rseC, regulatory protein RseC
    activator; weak evidence (gene expression analysis). PMID 24946009
- bolA (promoter bolAp, sigma38): bolA, DNA-binding transcriptional dual regulator BolA
    activator; weak evidence (gene expression analysis; inferred from expression pattern). PMID 10747855, 18430135
- isrC-flu (promoter flup, sigma70): isrC, CP4-44 prophage; small RNA IsrC; flu, CP4-44 prophage; self recognizing antigen 43 (Ag43) autotransporter
    activator; weak evidence (gene expression analysis). PMID 32548953
- hns (promoter hnsp, sigma70): hns, DNA-binding transcriptional dual regulator H-NS
    repressor; weak evidence (assay of protein purified  to homogeneity; gene expression analysis). PMID 33050410
